Pathway: ADP-L-glycero-beta-D-manno-heptose biosynthesis
Organism: Escherichia coli O157:H7

Class: Nucleotide-sugar biosynthesis

Sub-pathway: ADP-L-glycero-beta-D-manno-heptose from D-glycero-beta-D-manno-heptose 7-phosphate
Step 1 of 4: Bifunctional protein HldE, gene hldE (Z4405), UniProt Q7AAQ7, EC 2.7.1.167, 2.7.7.70
  D-glycero-beta-D-manno-heptose 7-phosphate + ATP = D-glycero-beta-D-manno-heptose 1,7-bisphosphate + ADP + H(+) [RHEA:27473]
  D-glycero-beta-D-manno-heptose 1-phosphate + ATP + H(+) = ADP-D-glycero-beta-D-manno-heptose + diphosphate [RHEA:27465]
  Function: Catalyzes the phosphorylation of D-glycero-D-manno-heptose 7-phosphate at the C-1 position to selectively form D-glycero-beta-D-manno-heptose-1,7-bisphosphate.
  Function: Catalyzes the ADP transfer from ATP to D-glycero-beta-D-manno-heptose 1-phosphate, yielding ADP-D-glycero-beta-D-manno-heptose.
  Evidence for the pathway: by sequence model
Step 2 of 4: D-glycero-beta-D-manno-heptose-1,7-bisphosphate 7-phosphatase, gene gmhB (Z0212), UniProt P63229, EC 3.1.3.82
  D-glycero-beta-D-manno-heptose 1,7-bisphosphate + H2O = D-glycero-beta-D-manno-heptose 1-phosphate + phosphate [RHEA:28518]
  Cofactors: Mg(2+), Zn(2+)
  Location: Cytoplasm
  Function: Converts the D-glycero-beta-D-manno-heptose 1,7-bisphosphate intermediate into D-glycero-beta-D-manno-heptose 1-phosphate by removing the phosphate group at the C-7 position.
Step 3 of 4: Bifunctional protein HldE, gene hldE (Z4405), UniProt Q7AAQ7, EC 2.7.1.167, 2.7.7.70
  D-glycero-beta-D-manno-heptose 7-phosphate + ATP = D-glycero-beta-D-manno-heptose 1,7-bisphosphate + ADP + H(+) [RHEA:27473]
  D-glycero-beta-D-manno-heptose 1-phosphate + ATP + H(+) = ADP-D-glycero-beta-D-manno-heptose + diphosphate [RHEA:27465]
  Evidence for the pathway: by sequence model
Step 4 of 4: ADP-L-glycero-D-manno-heptose-6-epimerase, gene hldD (Z5046), UniProt P67911, EC 5.1.3.20
  ADP-D-glycero-beta-D-manno-heptose = ADP-L-glycero-beta-D-manno-heptose [RHEA:17577]
  Cofactors: NADP(+)
  Function: Catalyzes the interconversion between ADP-D-glycero-beta-D-manno-heptose and ADP-L-glycero-beta-D-manno-heptose via an epimerization at carbon 6 of the heptose.
  Evidence for the pathway: by sequence model
